EC 3.4.21.5: thrombin (BRENDA) (part 3 of 14)
Reaction: selective cleavage of Arg-/-Gly bonds in fibrinogen to form fibrin and release fibrinopeptides A and B

Natural substrates and products (continued):
- thrombin is initially implicated in hemostasis and fibrin clot formation, and is also involved in cell biology since the discovery of its major receptor, the protease-activated receptor-1, PAR-1, fibrin-adsorbed thrombin interacts with endothelial progenitor cells via the thrombin receptor PAR-1, overview; Homo sapiens [Smadja 2007]
- treatment of platelets with thrombin or ADP induces activation and mitochondrial association of active proapoptotic proteins Bid, Bax, and Bak. Thrombin evokes mitochondrial membrane depolarization, which is attenuated by catalase; Homo sapiens [Lopez 2008]
- activated protein C + H2O -> ?; Homo sapiens [Qureshi 2009]
- ADAMTS-13 + H2O -> ? (proteolysis of ADAMTS-13 by thrombin causes an 8fold reduction in its affinity for von Willebrand factor VWF that contributes to its loss of VWF-cleaving function, physiologic function, overview); Homo sapiens [Lam 2007]
- factor V + H2O -> activated factor V + ? (activation); Bos taurus [Iyaguchi 2007]
- factor V + H2O -> factor Va + propeptide (proteolytic activation); Homo sapiens [De Cristofaro 2003b]
- factor VIII + H2O -> ? (activation by cleavage of Arg372, Arg74, and Arg1689, plays a fundamental role in the amplification of the coagulation cascade); Homo sapiens [De Cristofaro 2003a]
- factor VIII + H2O -> activated factor VIII + ? (activation); Bos taurus [Iyaguchi 2007]
- factor VIII + H2O -> factor VIIIa + propeptide (proteolytic activation); Homo sapiens [De Cristofaro 2003b]
- factor X + H2O -> factor Xa + propeptide; Bos taurus [Zhu 2009a]
- factor X + H2O -> factor Xa + propeptide (proteolytic activation); Homo sapiens [De Cristofaro 2003a]
- factor XI + H2O -> activated factor XI + ? (activation); Bos taurus [Iyaguchi 2007]
- factor XI + H2O -> factor XIa + ? (activation by thrombin); Homo sapiens [Choi 2011]
- factor XI + H2O -> factor XIa + propeptide (proteolytic activation); Homo sapiens [De Cristofaro 2003b]
- factor XII + H2O -> activated factor XII + ? (activated factor XII cross-links fibrin molecules and stabilizes the fibrin clot); Bos taurus [Iyaguchi 2007]
- factor XIII + H2O -> activated factor XIII + ? (the enzyme is involved in the coagulation cascade, overview); Homo sapiens [Isetti 2007]
- factor XIII + H2O -> factor XIIIa + propeptide (proteolytic activation); Homo sapiens [De Cristofaro 2003b]
- Fibrinogen + H2O -> ?; Homo sapiens [Koelbel 2010]
- Fibrinogen + H2O -> ? (cleavage of four Arg-Gly peptide bonds, the enzyme is involved in the final step in the coagulation of mammalian blood); Bos taurus [Lundblad 1976]
- Fibrinogen + H2O -> ? (clotting of fibrinogen); Homo sapiens [Landis 1981]
- Fibrinogen + H2O -> ? (in intact human erythrocyte leucemia cells thrombin activates adenylate cyclase); Homo sapiens [Brass 1992]
- Fibrinogen + H2O -> ? (key regulator of blood coagulation); Homo sapiens [Gibbs 1995]
- Fibrinogen + H2O -> ? (the fully reversible interaction of alpha-thrombin with glycoprotein Ibalpha supports the association with platelets of a proteolytically active enzyme that may contribute to activation); Homo sapiens [Mazzucato 1998]
- fibrinogen + H2O -> fibrin + ?; Homo sapiens [Pineda 2007, Pineda 2006, Smadja 2007, Rock 2007, Hsu 2011]
- fibrinogen + H2O -> fibrin + ? (the enzyme mediates the conversion of fibrinogen to fibrin); Bos taurus [Iyaguchi 2007]
- fibrinogen + H2O -> fibrin + ? (thrombin is the key enzyme of coagulation); Homo sapiens [Stief 2006]
- fibrinogen + H2O -> fibrin + fibrinopeptide A + fibrinopeptide B; Homo sapiens, Bos taurus, Mus musculus [Parrales 2010, Bogatkevich 2009, Kovach 2009, Qureshi 2009, Lima 2009, Freitas 2010, Verghese 2009, Dobrovolsky 2009, Zhang 2010, Green 2010, Zhu 2009a, Zhu 2009b, Stangier 2009, Walfridsson 2010, Turpie 2009, Lip 2009, Numakura 2010, Schaden 2010, Squizzato 2009, Gandhi 2009, Petrera 2009, Niu 2009, Gambaryan 2010, Sarilla 2010, Nicolaes 2010]
- fibrinogen + H2O -> fibrin + fibrinopeptide A + fibrinopeptide B; further papers [Chen 2010, Nilsson 2009, Lu 2010, Cuerrier 2009, Thevenet 2009, Wang 2009, Robert 2009, Papareddy 2010, Zheng 2010, Leoncini 2009, Christersson 2010, Osipov 2010, Zavyalova 2012, Kawanami 2011, Marino 2010]
- fibrinogen + H2O -> fibrin + fibrinopeptide A + fibrinopeptide B (oxidation impairs the capacity of isolated fibrinogen to form a fibrin clot under the effect of thrombin); Homo sapiens [Azizova 2009a]
- fibrinogen + H2O -> fibrin + fibrinopeptide A + fibrinopeptide B (proteolytic activation); Homo sapiens [De Cristofaro 2003b]
- fibrinogen 1 + H2O -> fibrin 1 + fibrinopeptide A + fibrinopeptide B; Homo sapiens [Meh 2001, de Bosch 2002]
- fibrinogen 2 + H2O -> fibrin 2 + fibrinopeptide A + fibrinopeptide B; Homo sapiens [Meh 2001, de Bosch 2002]
- fibrinopeptide A + H2O -> ?; Homo sapiens [Baum 2009]
- galectin-8 + H2O -> ? (although intact isoform G8L stimulates neutrophil adhesion to substrate more efficiently than isoform G8M, the activity of isoform G8L but not that of isoform G8M decreases on thrombin digestion, overview); Homo sapiens [Nishi 2006]
- galectin-9 + H2O -> ? (thrombin treatment almost completely abolishes eosinophil chemoattractant activity of isoform G9L, overview); Homo sapiens [Nishi 2006]
- pro-factor XIII + H2O -> factor XIII (activation by cleavage at Arg37 leading to blood coagulation); Homo sapiens [Sadasivan 2000]
- protease-activated receptor + H2O -> ? (activation); Bos taurus [Iyaguchi 2007]
- protease-activated receptor 1 + H2O -> ? (activation); Homo sapiens [Marino 2010]
- protease-activated receptor 1 + H2O -> ? (endothelial protein C receptor-dependent cleavage of PAR-1 on vascular endothelial cells, the enzyme exhibts anti-inflammatory activity); Homo sapiens [Bae 2007]
- protease-activated receptor 1 + H2O -> ? (thrombin inhibits the tumor necrosis factor-alpha-mediated expression of secretory group IIA phospholipase A2-IIA through the cleavage of protease-activated receptor 1, the EPCR-dependent cleavage of protease-activated receptor 1by thrombin increases the phosphorylation of extracellular signalregulated kinase 1/2); Homo sapiens [Bae 2010b]
- protease-activated receptor 1 + H2O -> activated protease-activated receptor 1 + ? (activation); Homo sapiens [Pineda 2006]
- protease-activated receptor-1 + H2O -> ? (PAR-1 is the major mediator of thrombin signalling and is involved in platelet activation, smooth muscle cells migration and proliferation, PAR-1 activation also regulates many aspects of endothelial cell biology and has been involved in vascular development); Homo sapiens [Smadja 2007]
- protease-activated receptor-1 + H2O -> ? (activation); Bos taurus [Kwong 2010]
- protease-activated receptor-1 + H2O -> activated PAR-1 (i.e. PAR-1, activation, major thrombin receptor; product: product induces connective tissue growth factor production, a fibroblast mitogen, which promotes extracellular matrix protein production); Homo sapiens [Chambers 2000]
- protease-activated receptor-3 + H2O -> ? (activation); Bos taurus [Kwong 2010]
- protease-activated receptor-4 + H2O -> ? (activation); Bos taurus [Kwong 2010]
- protein C zymogen + H2O -> activated protein C + propeptide (activated protein C has a regulatory function in inhibiting thrombin activation, overview); Bos taurus [Iyaguchi 2007]
- protein C zymogen + H2O -> activated protein C + propeptide (activation); Homo sapiens [Pineda 2006]
- protein C zymogen + H2O -> activated protein C + propeptide (on vascular endothelial cells); Homo sapiens [Bae 2007]
- protein kinase C + H2O -> ? (activation); Homo sapiens [Marino 2010]
- proteinase-activated receptor 1 + H2O -> ? (alpha-thrombin may not effectively catalyze proteinase-activated receptor 1-(1-41) generation); Homo sapiens [Ofosu 2009]
- proteinase-activated receptor 4 + H2O -> ? (alpha-thrombin may not effectively catalyze proteinase-activated receptor 4-(1-47) generation); Homo sapiens [Ofosu 2009]

Substrates and products:
- Ser195 is the catalytic residue; Homo sapiens [Gianni 2007]
- citrullinated fibrinogen is no substrate. Thrombin does not catalyze the conversion of citrullinated fibrinogen to fibrin or relase fibrinopeptide A or fibrinopeptide B; Homo sapiens [Okumura 2009]
- cleavage sites in macromolecular substrates; Homo sapiens, Sus scrofa, Bos taurus, Equus caballus [Lundblad 1976]
- determination of enzyme activity by active site titration with 4-nitrophenyl guanidino-benzoate; Bos taurus [Dullweber 2001]
- determination of residues involved in ligand binding, overview, interaction with receptors glycoprotein Ibalpha GpIb and protease-activated receptor I PARI in platelet membrane, thrombin recognition domains and insertion loops are responsible for substrate specificity determination and interaction with inhibitors, unique within serine proteases, thrombin can be at the same time very efficient and specific for different substrates and inhibitors, overview; Homo sapiens [De Cristofaro 2003b]
- determination of the extended substrate recognition profile. The consensus recognition sequence is, P2-Pro, P1-Arg, P19-Ser/Ala/Gly/Thr, P29-not acidic and P39-Arg. Residue P39-arginine in thrombin substrates lacking a P2-proline plays an important role. Upon insertion of the consensus sequence obtained in a linker region between two Escherichia coli thioredoxin molecules, mutations of P2-Pro and P39-Arg lead to an approximate 20fold and 14fold reduction, respectively in the rate of cleavage. Mutating both Pro and Arg results in a drop in cleavage of 200-400 times. No natural substrates display the obtained consensus sequence but represent sequences that show only 1-30% of the optimal cleavage rate for thrombin. Major effects on cleavage efficiency are also observed for residues as far away as 4 amino acids from the cleavage site. Insertion of an aspartic acid in position P4 results in a drop in cleavage by a factor of almost 20 times; Homo sapiens [Gallwitz 2012]
- electropositive regions at a distance from the active site, so called exosites, are of major importance for the cleavage by human thrombin. Addition of these regions enhance the cleavage rate by more than fifty fold. The enhancement is highly dependent on the sequence of the actual cleavage site. A minimal site that shows poor activity by itself can be cleaved as efficiently as an optimal cleavage site when presented together with these negatively charged regions. Sites conforming closely to the optimal site are only minimally enhanced by the addition of these regions; Homo sapiens [Chahal 2015]
- extensive interactions between thrombin and the gamma' peptide mediated by electrostatic contacts with residues of exosite II and hydrophobic interactions with a pocket in close proximity to the Na+ binding site, complex structure and binding mode, the gamma' peptide completely overlaps with heparin bound to exosite II, overview; Homo sapiens [Pineda 2007]
- interaction with receptors glycoprotein Ibalpha GpIb and protease-activated receptor 1, i.e. PAR1, in platelet membrane; Homo sapiens [De Cristofaro 2004]
- protein context, as well as the identity of amino acids at protease cleavage sites, dictate protease specificity; Homo sapiens [Miah 2009]
- structural requirements for enzyme activity; Homo sapiens [Myles 2002]
- substrate specificity, peptide substrate library scanning; Homo sapiens [Backes 2000]
- the enzyme shows no factor XIII activation activity; Deinagkistrodon acutus [Li 2018]
- when binding to thrombomodulin, thrombin can activate the protein C to regulate coagulation by inhibiting thrombin generation; Bos taurus [Zhu 2009b]
- Ac-Gly-Gly-Val-Arg-7-amido-4-methylcoumarin + H2O -> Ac-Gly-Gly-Val-Arg + 7-amino-4-methylcoumarin; Homo sapiens [Backes 2000]
- Ac-Leu-Gly-Val-Arg-7-amido-4-methylcoumarin + H2O -> Ac-Leu-Gly-Val-Arg + 7-amino-4-methylcoumarin; Homo sapiens [Backes 2000]
- Ac-Nle-Thr-Leu-Arg-7-amido-4-methylcoumarin + H2O -> Ac-Nle-Thr-Leu-Arg + 7-amino-4-methylcoumarin; Homo sapiens [Backes 2000]
- Ac-Nle-Thr-Pro-Arg-7-amido-4-methylcoumarin + H2O -> Ac-Nle-Thr-Pro-Arg + 7-amino-4-methylcoumarin; Homo sapiens [Backes 2000]
- Ac-Val-Thr-Pro-Arg-7-amido-4-methylcoumarin + H2O -> Ac-Val-Thr-Pro-Arg + 7-amino-4-methylcoumarin; Homo sapiens [Backes 2000]
- ADAMTS-13 + H2O -> ? (inactivation by cleavage at R257 and R1176, substrate is the plasma metalloprotease, a disintegrin and metalloproteinase with a thrombospondin type 1 motif, member 13, no activity with R257A and R1176H ADAMTS-13 mutants); Homo sapiens [Lam 2007]
- Ala-Ala-Pro-Phe-4-nitroanilide + H2O -> Ala-Ala-Pro-Phe + 4-nitroaniline (synthetic chromogenic substrate); Homo sapiens [Prasad 2004]
- benzoyl-Arg ethyl ester + H2O -> benzoyl-Arg + ethanol; Homo sapiens [Landis 1981]
- benzoyl-Arg methyl ester + H2O -> benzoyl-Arg + methanol; Homo sapiens [Landis 1981]
- benzoyl-L-Arg-p-nitroanilide + H2O -> benzoyl-L-Arg + p-nitroaniline; Bos taurus [Lundblad 1975]
- beta-Ala-Gly-Arg-4-nitroanilide + H2O -> beta-Ala-Gly-Arg + 4-nitroaniline; Homo sapiens [Centi 2008]
- chromozym TH + H2O -> ? + 4-nitroaniline; Homo sapiens [Sarilla 2010]
- coagulation factor V + H2O -> ?; Homo sapiens [Chahal 2015]
- coagulation factor VIII + H2O -> ?; Homo sapiens [Chahal 2015]
- D-Phe-L-pipecolyl-L-Arg-4-nitroanilide + H2O -> D-Phe-L-pipecolyl-L-Arg + 4-nitroaniline; Homo sapiens [Bezaud 1988, Gibbs 1995, Tsiang 1996, Russo 1997]
- D-Phe-L-Pro-L-Arg-4-nitroanilide + H2O -> D-Phe-L-Pro-L-Arg + 4-nitroaniline; Mus musculus, Homo sapiens [Bush 2006]
- D-Phe-L-Pro-L-Phe-4-nitroanilide + H2O -> D-Phe-L-Pro-L-Phe + 4-nitroaniline; Mus musculus, Homo sapiens [Bush 2006]
- D-Phe-Pip-Arg-4-nitroanilide + H2O -> D-Phe-Pip-Arg + 4-nitroaniline (i.e. S-2238); Bos taurus [Wu 2011]
- D-Phe-Pro-Arg-4-nitroanilide + H2O -> D-Phe-Pro-Arg + 4-nitroaniline; Homo sapiens [Niu 2009, Marino 2010]
- D-Phe-Pro-Arg-4-nitroanilide + H2O -> D-Phe-Pro-Arg + 4-nitroaniline (synthetic chromogenic substrate); Homo sapiens [Prasad 2004]
- D-Phe-Pro-Lys-4-nitroanilide + H2O -> D-Phe-Pro-Lys + 4-nitroaniline; Homo sapiens [Niu 2009]
- D-Phe-Pro-Lys-4-nitroanilide + H2O -> D-Phe-Pro-Lys + 4-nitroaniline (synthetic chromogenic substrate); Homo sapiens [Prasad 2004]
- D-Phe-Pro-Phe-4-nitroanilide + H2O -> D-Phe-Pro-Phe + 4-nitroaniline; Homo sapiens [Niu 2009]
- D-phenylalanyl-pipecolyl-L-arginine-4-nitroanilide + H2O -> D-phenylalanyl-pipecolyl-L-arginine + 4-nitroaniline; Homo sapiens [Kovach 2009, Lima 2009, Petrera 2009, Sarilla 2010, Winquist 2013]
- D-phenylalanyl-pipecolyl-L-arginine-4-nitroanilide + H2O -> D-phenylalanyl-pipecolyl-L-arginine + 4-nitroaniline (D-phenylalanyl-pipecolyl-L-arginine-4-nitroanilide is S2238); Homo sapiens [Qureshi 2009]
- D-phenylalanyl-pipecolyl-L-arginine-4-nitroanilide + H2O -> D-phenylalanyl-pipecolyl-L-arginine + 4-nitroaniline (i.e. S2238, synthetic chromogenic substrate); Homo sapiens, Bos taurus [Deinum 2002, Hayakawa 2000, Myles 2002, Lange 2000, De Cristofaro 2004, Lopez 2003, Buchanan 2001, Mourao 2001]
- di-L-Glu-L-Pro-L-Arg-4-nitroanilide + H2O -> di-L-Glu-L-Pro-L-Arg + 4-nitroaniline; Homo sapiens [Petrera 2009]
- factor V (1018) + H2O -> ? (cleavage site is LSPR); Homo sapiens [Backes 2000]
- factor V (1545) + H2O -> ? (cleavage site is WYLR); Homo sapiens [Backes 2000]
- factor V (709) + H2O -> ?; Homo sapiens [Backes 2000]
- factor VII (1689) + H2O -> ? (clevage site is QSPR); Homo sapiens [Backes 2000]
- factor VII (372) + H2O -> ? (cleavage site is IQIR); Homo sapiens [Backes 2000]
- factor VII (740) + H2O -> ?; Homo sapiens [Backes 2000]
- factor VIII + H2O -> ?; Homo sapiens [Nogami 2005a]
- factor VIII + H2O -> ? (activation by cleavage of Arg372, Arg74, and Arg1689 involving exosite II, the heparin binding site); Homo sapiens [De Cristofaro 2003a]

References:
[Lundblad 1976] Lundblad, R.L.; Kingdon, H.S.; Mann, K.G. Thrombin (1976), Methods Enzymol., 45, 156-176.
[Landis 1981] Landis, B.H.; Koehler, K.A.; Fenton II, J.W. Human thrombins. Group IA and IIA salt-dependent properties of alpha-thrombin (1981), J. Biol. Chem., 256, 4604-4610.
[Lundblad 1975] Lundblad, R.L.; Uhteg, L.C.; Vogel, C.N.; Kingdon, H.S.; Mann, K.G. Preparation and partial characterization of two forms of bovine thrombin (1975), Biochem. Biophys. Res. Commun., 66, 482-489.
[Bezaud 1988] Bezaud, A.; Guillin, M.C. Enzymic and nonenzymic properties of human beta-thrombin (1988), J. Biol. Chem., 263, 3576-3581.
[Mazzucato 1998] Mazzucato, M.; de Marco, L.; Masotti, A.; Pradella, P.; Bahou, W.F.; Ruggeri, Z.M. Characterization of the initial alpha-thrombin interaction with glycoprotein Ibaalpha in relation to platelet activation (1998), J. Biol. Chem., 273, 1880-1887.
[Brass 1992] Brass, L.F.; Woolkalis, M.J. Dual regulation of cyclic AMP formation by thrombin in HEL cells, a leukaemic cell line with megakaryocytic properties (1992), Biochem. J., 281, 73-80.
[Gibbs 1995] Gibbs, C.S.; Coutre, S.E.; Tsiang, M.; Li, W.X.; Jain, A.K.; Dunn, K.E.; Law, V.S.; Mao, C.T.; Matsumura, S.Y.; Mejza, S.J.; Paborsky, L.R.; Leung, L.L.K. Conversion of thrombin into an anticoagulant by protein engineering (1995), Nature, 378, 413-416.
[Tsiang 1996] Tsiang, M.; Paborsky, L.R.; Li, W.X.; Jain, A.K.; Mao, C.T.; Dunn, K.E.; Lee, D.W.; Matsumura, S.Y.; Matteucci, M.D.; Coutre, S.E.; Leung, L.L.K.; Gibbs, C.S. Protein engineering thrombin for optimal specificity and potency of anticoagulant activity in vivo (1996), Biochemistry, 35, 16449-16457.
[Russo 1997] Russo, G.; Gast, A.; Schlaeger, E.J.; Angiolillo, A.; Pietropaolo, C. Stable expression and purification of a secreted human recombinant prethrombin-2 and its activation to thrombin (1997), Protein Expr. Purif., 10, 214-225.
[Deinum 2002] Deinum, J.; Gustavsson, L.; Gyzander, E.; Kullman-Magnusson, M.; Edstroem, A.; Karlsson, R. A thermodynamic characterization of the binding of thrombin inhibitors to human thrombin, combining biosensor technology, stopped-Flow spectrophotometry, and microcalorimetry (2002), Anal. Biochem., 300, 152-162.
[De Cristofaro 2003a] De Cristofaro, R.; De Filippis, V. Interaction of the 268-282 region of glycoprotein Ibalpha with the heparin-binding site of thrombin inhibits the enzyme activation of factor VIII (2003), Biochem. J., 373, 593-601.
[Hayakawa 2000] Hayakawa, Y.; Hayashi, T.; Lee, J.; Srisomporn, P.; Maeda, M.; Ozawa, T.; Sakuragawa, N. Inhibition of thrombin by sulfated polysaccharides isolated from green algae (2000), Biochim. Biophys. Acta, 1543, 86-94.
[Myles 2002] Myles, T.; Yun, T.H.; Leung, L.L. Structural requirements for the activation of human factor VIII by thrombin (2002), Blood, 100, 2820-2826.
[Lange 2000] Lange, U.; Keilholz, W.; Schaub, G.A.; Landmann, H.; Markwardt, F.; Nowak, G. Biochemical characterization of a thrombin inhibitor from the bloodsucking bug Dipetalogaster maximus (2000), Haemostasis, 29, 204-211.
[Chambers 2000] Chambers, R.C.; Leoni, P.; Blanc-Brude, O.P.; Wembridge, D.E.; Laurent, G.J. Thrombin is a potent inducer of connective tissue growth factor production via proteolytic activation of protease-activated receptor-1 (2000), J. Biol. Chem., 275, 35584-35591.
[Sadasivan 2000] Sadasivan, C.; Yee, V.C. Interaction of the factor XIII activation peptide with alpha-thrombin. Crystal structure of its enzyme-substrate analog complex (2000), J. Biol. Chem., 275, 36942-36948.
[Prasad 2004] Prasad, S.; Cantwell, A.M.; Bush, L.A.; Shih, P.; Xu, H.; Di Cera, E. Residue Asp-189 controls both substrate binding and the monovalent cation specificity of thrombin (2004), J. Biol. Chem., 279, 10103-10108.
[De Cristofaro 2004] De Cristofaro, R.; Akhavan, S.; Altomare, C.; Carotti, A.; Peyvandi, F.; Mannucci, P.M. A natural prothrombin mutant reveals an unexpected influence of A-chain structure on the activity of human alpha-thrombin (2004), J. Biol. Chem., 279, 13035-13043.
[Lopez 2003] Lopez, M.; Mende, K.; Steinmetzer, T.; Nowak, G. Cloning, purification and biochemical characterization of dipetarudin, a new chimeric thrombin inhibitor (2003), J. Chromatogr. B, 786, 73-80.
[Dullweber 2001] Dullweber, F.; Stubbs, M.T.; Musil, D.; Sturzebecher, J.; Klebe, G. Factorising ligand affinity: a combined thermodynamic and crystallographic study of trypsin and thrombin inhibition (2001), J. Mol. Biol., 313, 593-614.
[De Cristofaro 2003b] De Cristofaro, R.; De Candia, E. Thrombin domains: structure, function and interaction with platelet receptors (2003), J. Thromb. Thrombolysis, 15, 151-163.
[Backes 2000] Backes, B.J.; Harris, J.L.; Leonetti, F.; Craik, C.S.; Ellman, J.A. Synthesis of positional-scanning libraries of fluorogenic peptide substrates to define the extended substrate specificity of plasmin and thrombin (2000), Nat. Biotechnol., 18, 187-193.
[Meh 2001] Meh, D.A.; Siebenlist, K.R.; Brennan, S.O.; Holyst, T.; Mosesson, M.W. The amino acid sequence in fibrin responsible for high affinity thrombin binding (2001), Thromb. Haemost., 85, 470-474.
[Buchanan 2001] Buchanan, M.R.; Maclean, G.A.; Brister, S.J. Selective and sustained inhibition of surface-bound thrombin activity by intimatan/heparin cofactor II and its relevance to assessing systemic anticoagulation in vivo, ex vivo and in vitro (2001), Thromb. Haemost., 86, 909-913.
[de Bosch 2002] de Bosch, N.B.; Mosesson, M.W.; Ruiz-Saez, A.; Echenagucia, M.; Rodriguez-Lemoin, A. Inhibition of thrombin generation in plasma by fibrin formation (antithrombin I) (2002), Thromb. Haemost., 88, 253-258.
[Mourao 2001] Mourao, P.A.; Boisson-Vidal, C.; Tapon-Bretaudiere, J.; Drouet, B.; Bros, A.; Fischer, A. Inactivation of thrombin by a fucosylated chondroitin sulfate from echinoderm (2001), Thromb. Res., 102, 167-176.
[Nogami 2005a] Nogami, K.; Zhou, Q.; Wakabayashi, H.; Fay, P.J. Thrombin-catalyzed activation of factor VIII with His substituted for Arg372 at the P1 site (2005), Blood, 105, 4362-4368.
[Bush 2006] Bush, L.A.; Nelson, R.W.; Di Cera, E. Murine thrombin lacks Na+ activation but retains high catalytic activity (2006), J. Biol. Chem., 281, 7183-7188.
[Lam 2007] Lam, J.K.; Chion, C.K.; Zanardelli, S.; Lane, D.A.; Crawley, J.T. Further characterization of ADAMTS-13 inactivation by thrombin (2007), J. Thromb. Haemost., 5, 1010-1018.
[Isetti 2007] Isetti, G.; Maurer, M.C. Employing mutants to study thrombin residues responsible for factor XIII activation peptide recognition: a kinetic study (2007), Biochemistry, 46, 2444-2452.
[Pineda 2007] Pineda, A.O.; Chen, Z.W.; Marino, F.; Mathews, F.S.; Mosesson, M.W.; Di Cera, E. Crystal structure of thrombin in complex with fibrinogen gamma peptide (2007), Biophys. Chem., 125, 556-559.
[Gianni 2007] Gianni, S.; Ivarsson, Y.; Bah, A.; Bush-Pelc, L.A.; Di Cera, E. Mechanism of Na+ binding to thrombin resolved by ultra-rapid kinetics (2007), Biophys. Chem., 131, 111-114.
[Bae 2007] Bae, J.S.; Yang, L.; Manithody, C.; Rezaie, A.R. The ligand occupancy of endothelial protein C receptor switches the protease-activated receptor 1-dependent signaling specificity of thrombin from a permeability-enhancing to a barrier-protective response in endothelial cells (2007), Blood, 110, 3909-3916.
[Stief 2006] Stief, T.W. Specific determination of plasmatic thrombin activity (2006), Clin. Appl. Thromb. Hemost., 12, 324-329.
[Nishi 2006] Nishi, N.; Itoh, A.; Shoji, H.; Miyanaka, H.; Nakamura, T. Galectin-8 and galectin-9 are novel substrates for thrombin (2006), Glycobiology, 16, 15C-20C.
[Pineda 2006] Pineda, A.O.; Chen, Z.W.; Bah, A.; Garvey, L.C.; Mathews, F.S.; Di Cera, E. Crystal structure of thrombin in a self-inhibited conformation (2006), J. Biol. Chem., 281, 32922-32928.
[Smadja 2007] Smadja, D.M.; Basire, A.; Amelot, A.; Conte, A.; Bieche, I.; Le Bonniec, B.F.; Aiach, M.; Gaussem, P. Thrombin bound to a fibrin clot confers angiogenic and hemostatic properties on endothelial progenitor cells (2007), J. Cell. Mol. Med., 12, 975-986.
[Iyaguchi 2007] Iyaguchi, D.; Yao, M.; Watanabe, N.; Tanaka, I.; Toyota, E. Crystallization and preliminary x-ray studies of the unliganded wild-type bovine thrombin (2007), Protein Pept. Lett., 14, 923-924.
[Rock 2007] Rock, G.; Neurath, D.; Semple, E.; Harvey, M.; Freedman, M. Preparation and characterization of human thrombin for use in a fibrin glue (2007), Transfus. Med., 17, 187-191.
[Centi 2008] Centi, S.; Messina, G.; Tombelli, S.; Palchetti, I.; Mascini, M. Different approaches for the detection of thrombin by an electrochemical aptamer-based assay coupled to magnetic beads (2008), Biosens. Bioelectron., 23, 1602-1609.
[Okumura 2009] Okumura, N.; Haneishi, A.; Terasawa, F. Citrullinated fibrinogen shows defects in FPA and FPB release and fibrin polymerization catalyzed by thrombin (2009), Clin. Chim. Acta, 401, 119-123.
[Lopez 2008] Lopez, J.J.; Salido, G.M.; Pariente, J.A.; Rosado, J.A. Thrombin induces activation and translocation of Bid, Bax and Bak to the mitochondria in human platelets (2008), J. Thromb. Haemost., 6, 1780-1788.
[Miah 2009] Miah, M.F.; Boffa, M.B. Functional analysis of mutant variants of thrombin-activatable fibrinolysis inhibitor resistant to activation by thrombin or plasmin (2009), J. Thromb. Haemost., 7, 665-672.
[Parrales 2010] Parrales, A.; Palma-Nicolas, J.P.; Lopez, E.; Lopez-Colome, A.M. Thrombin stimulates RPE cell proliferation by promoting c-Fos-mediated cyclin D1 expression (2010), J. Cell. Physiol., 222, 302-312.
[Koelbel 2010] Koelbel, T.; Donath, T.; Strandberg, K.; Flondell-Site, D.; Kuehme, T.; Gottsaeter, A.; Lindblad, B. Is increased thrombin activation in patients with abdominal aortic aneurysms dependent on area or volume of aneurysm thrombus mass? (2010), Angiology, 61, 113-118.
[Bogatkevich 2009] Bogatkevich, G.S.; Ludwicka-Bradley, A.; Silver, R.M. Dabigatran, a direct thrombin inhibitor, demonstrates antifibrotic effects on lung fibroblasts (2009), Arthritis Rheum., 60, 3455-3464.
[Ofosu 2009] Ofosu, F.A.; Dewar, L.; Song, Y.; Cedrone, A.C.; Hortelano, G.; Craven, S.J. Early intraplatelet signaling enhances the release of human platelet PAR-1 and -4 amino-terminal peptides in response to thrombin (2009), Biochemistry, 48, 1562-1572.
[Kovach 2009] Kovach, I.M.; Kelley, P.; Eddy, C.; Jordan, F.; Baykal, A. Proton bridging in the interactions of thrombin with small inhibitors (2009), Biochemistry, 48, 7296-7304.
[Qureshi 2009] Qureshi, S.H.; Yang, L.; Manithody, C.; Iakhiaev, A.V.; Rezaie, A.R. Mutagenesis studies toward understanding allostery in thrombin (2009), Biochemistry, 48, 8261-8270.
[Lima 2009] Lima, L.M.; Becker, C.F.; Giesel, G.M.; Marques, A.F.; Cargnelutti, M.T.; de Oliveira Neto, M.; Monteiro, R.Q.; Verli, H.; Polikarpov, I. Structural and thermodynamic analysis of thrombin:suramin interaction in solution and crystal phases (2009), Biochim. Biophys. Acta, 1794, 873-881.
[Freitas 2010] Freitas, S.C.; Barbosa, M.A.; Martins, M.C. The effect of immobilization of thrombin inhibitors onto self-assembled monolayers on the adsorption and activity of thrombin (2010), Biomaterials, 31, 3772-3780.
[Verghese 2009] Verghese, J.; Liang, A.; Sidhu, P.P.; Hindle, M.; Zhou, Q.; Desai, U.R. First steps in the direction of synthetic, allosteric, direct inhibitors of thrombin and factor Xa (2009), Bioorg. Med. Chem. Lett., 19, 4126-4129.
[Azizova 2009a] Azizova, O.A.; Piryazev, A.P.; Aseychev, A.V.; Shvachko, A.G. Oxidative modification of fibrinogen inhibits its transformation into fibrin under the effect of thrombin (2009), Bull. Exp. Biol. Med., 147, 201-203.
[Dobrovolsky 2009] Dobrovolsky, A.B.; Titaeva, E.V.; Khaspekova, S.G.; Spiridonova, V.A.; Kopylov, A.M.; Mazurov, A.V. Inhibition of thrombin activity with DNA-aptamers (2009), Bull. Exp. Biol. Med., 148, 33-36.
[Zhang 2010] Zhang, T.; Ma, Z.; Wang, R.; Wang, Y.; Wang, S.; Cheng, Z.; Xu, H.; Jin, X.; Li, W.; Wang, X. Thrombin facilitates invasion of ovarian cancer along peritoneum by inducing monocyte differentiation toward tumor-associated macrophage-like cells (2010), Cancer Immunol. Immunother., 59, 1097-1108.
[Green 2010] Green, D.; Karpatkin, S. Role of thrombin as a tumor growth factor (2010), Cell Cycle, 9, 656-661.
[Zhu 2009a] Zhu, H.; Hoppensteadt, D.; Adiguzel, C.; Bick, R.L.; Fareed, J. Comparison of immunogenic potentials of bovine thrombin preparations (2009), Clin. Appl. Thromb. Hemost., 15, 41-49.
[Zhu 2009b] Zhu, H.; Hoppensteadt, D.; Iqbal, O.; Litinas, E.; Adiguzel, C.; Fareed, J. Relative purity of different bovine thrombin preparations (2009), Clin. Appl. Thromb. Hemost., 15, 681-688.
[Stangier 2009] Stangier, J.; Clemens, A. Pharmacology, pharmacokinetics, and pharmacodynamics of dabigatran etexilate, an oral direct thrombin inhibitor (2009), Clin. Appl. Thromb. Hemost., 15, 9S-16S.
[Walfridsson 2010] Walfridsson, H.; Johansson, B.; Englund, A.; Kennebaeck, G.; Schwieler, J.; Kongstad, O.; Wahlander, K.; Malm, A.R.; Edvardsson, N. Effects of AZD0837, a novel direct thrombin inhibitor, on the electrophysiological properties of the human heart: a randomized, double-blind, parallel-group, placebo-controlled study (2010), Clin. Drug Investig., 30, 461-471.
[Turpie 2009] Turpie, A.G. Direct Factor Xa and direct thrombin inhibitors: a clinical trial update (2009), Curr. Opin. Drug Discov. Devel., 12, 497-508.
[Lip 2009] Lip, G.Y.; Rasmussen, L.H.; Olsson, S.B.; Jensen, E.C.; Persson, A.L.; Eriksson, U.; Wahlander, K.F.; Wahlander, K.F. Oral direct thrombin inhibitor AZD0837 for the prevention of stroke and systemic embolism in patients with non-valvular atrial fibrillation: a randomized dose-guiding, safety, and tolerability study of four doses of AZD0837 vs. vitamin K antagonists (2009), Eur. Heart J., 30, 2897-2907.
[Numakura 2010] Numakura, M.; Kusakabe, N.; Ishige, K.; Ohtake-Niimi, S.; Habuchi, H.; Habuchi, O. Preparation of chondroitin sulfate libraries containing disulfated disaccharide units and inhibition of thrombin by these chondroitin sulfates (2010), Glycoconj. J., 27, 479-489.
[Schaden 2010] Schaden, E.; Kozek-Langenecker, S.A. Direct thrombin inhibitors: pharmacology and application in intensive care medicine (2010), Intensive Care Med., 36, 1127-1137.
[Squizzato 2009] Squizzato, A.; Dentali, F.; Steidl, L.; Ageno, W. New direct thrombin inhibitors (2009), Intern. Emerg. Med., 4, 479-484.
[Gandhi 2009] Gandhi, P.S.; Page, M.J.; Chen, Z.; Bush-Pelc, L.; Di Cera, E. Mechanism of the anticoagulant activity of thrombin mutant W215A/E217A (2009), J. Biol. Chem., 284, 24098-24105.
[Petrera 2009] Petrera, N.S.; Stafford, A.R.; Leslie, B.A.; Kretz, C.A.; Fredenburgh, J.C.; Weitz, J.I. Long range communication between exosites 1 and 2 modulates thrombin function (2009), J. Biol. Chem., 284, 25620-25629.
[Niu 2009] Niu, W.; Chen, Z.; Bush-Pelc, L.A.; Bah, A.; Gandhi, P.S.; Di Cera, E. Mutant N143P reveals how Na+ activates thrombin (2009), J. Biol. Chem., 284, 36175-36185.
[Gambaryan 2010] Gambaryan, S.; Kobsar, A.; Rukoyatkina, N.; Herterich, S.; Geiger, J.; Smolenski, A.; Lohmann, S.M.; Walter, U. Thrombin and collagen induce a feedback inhibitory signaling pathway in platelets involving dissociation of the catalytic subunit of protein kinase A from an NFkappaB-IkappaB complex (2010), J. Biol. Chem., 285, 18352-18363.
[Sarilla 2010] Sarilla, S.; Habib, S.Y.; Kravtsov, D.V.; Matafonov, A.; Gailani, D.; Verhamme, I.M. Sucrose octasulfate selectively accelerates thrombin inactivation by heparin cofactor II (2010), J. Biol. Chem., 285, 8278-8289.
[Nicolaes 2010] Nicolaes, G.A.; Bock, P.E.; Segers, K.; Wildhagen, K.C.; Dahlback, B.; Rosing, J. Inhibition of thrombin formation by active site Ser360 to Ala-substituted activated protein C (2010), J. Biol. Chem., 30, 22890-22900.
[Chen 2010] Chen, H.T.; Tsou, H.K.; Tsai, C.H.; Kuo, C.C.; Chiang, Y.K.; Chang, C.H.; Fong, Y.C.; Tang, C.H. Thrombin enhanced migration and MMPs expression of human chondrosarcoma cells involves PAR receptor signaling pathway (2010), J. Cell. Physiol., 223, 737-745.
[Nilsson 2009] Nilsson, M.; Haemaelaeinen, M.; Ivarsson, M.; Gottfries, J.; Xue, Y.; Hansson, S.; Isaksson, R.; Fex, T. Compounds binding to the S2-S3 pockets of thrombin (2009), J. Med. Chem., 52, 2708-2715.
[Lu 2010] Lu, T.; Markotan, T.; Ballentine, S.K.; Giardino, E.C.; Spurlino, J.; Crysler, C.S.; Brown, K.; Maryanoff, B.E.; Tomczuk, B.E.; Damiano, B.P.; Shukla, U.; End, D.; Andrade-Gordon, P.; Bone, R.F.; Player, M.R. Discovery and clinical evaluation of 1-{N-[2-(amidinoaminooxy)ethyl]amino}carbonylmethyl-6-methyl-3-[2,2-difluoro-2-phenylethylamino]pyrazinone (RWJ-671818), a thrombin inhibitor with an oxyguanidine P1 motif (2010), J. Med. Chem., 53, 1843-1856.
[Baum 2009] Baum, B.; Muley, L.; Heine, A.; Smolinski, M.; Hangauer, D.; Klebe, G. Think twice: understanding the high potency of bis(phenyl)methane inhibitors of thrombin (2009), J. Mol. Biol., 391, 552-564.
[Cuerrier 2009] Cuerrier, C.M.; Gagner, A.; Lebel, R.; Gobeil, F.; Grandbois, M. Effect of thrombin and bradykinin on endothelial cell mechanical properties monitored through membrane deformation (2009), J. Mol. Recognit., 22, 389-396.
[Thevenet 2009] Thevenet, J.; Angelillo-Scherrer, A.; Price, M.; Hirt, L. Coagulation factor Xa activates thrombin in ischemic neural tissue (2009), J. Neurochem., 111, 828-836.
[Wang 2009] Wang, Z.; Kong, L.; Kang, J.; Morgan, J.H.; Shillcutt, S.D.; Robinson, J.S.; Nakayama, D.K. Thrombin stimulates mitogenesis in pig cerebrovascular smooth muscle cells involving activation of pro-matrix metalloproteinase-2 (2009), Neurosci. Lett., 451, 199-203.
[Robert 2009] Robert, S.; Ghiotto, J.; Pirotte, B.; David, J.L.; Masereel, B.; Pochet, L.; Dogne, J.M. Is thrombin generation the new rapid, reliable and relevant pharmacological tool for the development of anticoagulant drugs? (2009), Pharmacol. Res., 59, 160-166.
[Papareddy 2010] Papareddy, P.; Rydengard, V.; Pasupuleti, M.; Walse, B.; Moergelin, M.; Chalupka, A.; Malmsten, M.; Schmidtchen, A. Proteolysis of human thrombin generates novel host defense peptides (2010), PLoS Pathog., 6, e1000857.
[Zheng 2010] Zheng, J.; Cheng, G.F.; He, P.G.; Fang, Y.Z. An aptamer-based assay for thrombin via structure switch based on gold nanoparticles and magnetic nanoparticles (2010), Talanta, 80, 1868-1872.
[Leoncini 2009] Leoncini, G.; Signorello, M.G.; Segantin, A.; Giacobbe, E.; Armani, U.; Piana, A.; Camicione, P. In retinal vein occlusion platelet response to thrombin is increased (2009), Thromb. Res., 124, e48-e55.
[Bae 2010b] Bae, J.S.; Rezaie, A.R. Thrombin and activated protein C inhibit the expression of secretory group IIA phospholipase A2 in the TNF-alpha-activated endothelial cells by EPCR and PAR-1 dependent mechanisms (2010), Thromb. Res., 125, e9-e15.
[Christersson 2010] Christersson, C.; Johnell, M.; Siegbahn, A. The influence of direct thrombin inhibitors on the formation of platelet-leukocyte aggregates and tissue factor expression (2010), Thromb. Res., 126, e327-e333.
[Osipov 2010] Osipov, A.V.; Filkin, S.Y.; Makarova, Y.V.; Tsetlin, V.I.; Utkin, Y.N. A new type of thrombin inhibitor, noncytotoxic phospholipase A2, from the Naja haje cobra venom (2010), Toxicon, 55, 186-194.
[Zavyalova 2012] Zavyalova, E.G.; Protopopova, A.D.; Yaminsky, I.V.; Kopylov, A.M. Kinetic characterization of inhibition of human thrombin with DNA aptamers by turbidimetric assay (2012), Anal. Biochem., 421, 234-239.
[Wu 2011] Wu, G.; Deng, X.; Li, X.; Wang, X.; Wang, S.; Xu, H. Application of immobilized thrombin for production of S-thanatin expressed in Escherichia coli (2011), Appl. Microbiol. Biotechnol., 92, 85-93.
[Kawanami 2011] Kawanami, D.; Matoba, K.; Kanazawa, Y.; Ishizawa, S.; Yokota, T.; Utsunomiya, K. Thrombin induces MCP-1 expression through Rho-kinase and subsequent p38MAPK/NF-kappaB signaling pathway activation in vascular endothelial cells (2011), Biochem. Biophys. Res. Commun., 411, 798-803.
[Choi 2011] Choi, S.H.; Smith, S.A.; Morrissey, J.H. Polyphosphate is a cofactor for the activation of factor XI by thrombin (2011), Blood, 118, 6963-6970.
[Hsu 2011] Hsu, C.L.; Chang, H.T.; Chen, C.T.; Wei, S.C.; Shiang, Y.C.; Huang, C.C. Highly efficient control of thrombin activity by multivalent nanoparticles (2011), Chemistry, 17, 10994-11000.
[Marino 2010] Marino, F.; Pelc, L.A.; Vogt, A.; Gandhi, P.S.; Di Cera, E. Engineering thrombin for selective specificity toward protein C and PAR1 (2010), J. Biol. Chem., 285, 19145-19152.
[Kwong 2010] Kwong, K.; Nassenstein, C.; de Garavilla, L.; Meeker, S.; Undem, B.J. Thrombin and trypsin directly activate vagal C-fibres in mouse lung via protease-activated receptor-1 (2010), J. Physiol., 588, 1171-1177.
[Winquist 2013] Winquist, J.; Geschwindner, S.; Xue, Y.; Gustavsson, L.; Musil, D.; Deinum, J.; Danielson, U.H. Identification of structural-kinetic and structural-thermodynamic relationships for thrombin inhibitors (2013), Biochemistry, 52, 613-626.
[Gallwitz 2012] Gallwitz, M.; Enoksson, M.; Thorpe, M.; Hellman, L. The extended cleavage specificity of human thrombin (2012), PLoS ONE, 7, e31756.
[Li 2018] Li, A.; Zhang, C.; Wang, J.; Wang, J.; Jiang, H.; Li, J.; Ma, X.; Zhang, W.; Lu, Y. Cloning, expression, purification and bioactivity evaluation of a thrombin-like enzyme from Deinagkistrodon acutus venom gland library (2018), Biotechnol. Lett., 40, 93-102 .
[Chahal 2015] Chahal, G.; Thorpe, M.; Hellman, L. The importance of exosite interactions for substrate cleavage by human thrombin (2015), PLoS ONE, 10, e0129511 .